# L-tryptophan
Type: small molecule
Organism: Homo sapiens
Identifier: CHEBI:16828

Targets:
- L-tryptophan (small molecule) up-regulates the quantity of 5-hydroxy-L-tryptophan (small molecule) as its precursor. PMID 31024440